MNXR151444: UDP-L-rhamnose:flavonol-3-O-D-glucoside L-rhamnosyltransferase

Reaction: UDP (MNXM1102128) + H(+) (MNXM1) + Flavonol 3-O-[alpha-L-rhamnosyl-(1->6)-beta-D-glucoside] (MNXM738387) = UDP-beta-L-rhamnose (MNXM1104675) + Flavonol 3-O-beta-D-glucoside (MNXM728228)
Mass and charge balanced.
EC numbers: 2.4.1.159 (flavonol-3-O-glucoside L-rhamnosyltransferase)

The same reaction in each source database:
- KEGG R03880 (UDP-L-rhamnose:flavonol-3-O-D-glucoside L-rhamnosyltransferase): UDP-L-rhamnose + Flavonol 3-O-beta-D-glucoside <=> UDP + Flavonol 3-O-[alpha-L-rhamnosyl-(1->6)-beta-D-glucoside]
- ModelSEED rxn11579 (UDP-L-rhamnose:flavonol-3-O-D-glucoside L-rhamnosyltransferase; R03880): UDP-L-rhamnose + Flavonol 3-O-D-glucoside = UDP + Flavonol 3-O-rutinoside
